Defective factor IX causes hemophilia B

Organism: Homo sapiens
Source: Reactome R-HSA-9668250

The F9 gene encodes coagulation factor IX (FIX), a vitamin K-dependent plasma protease that participates in the intrinsic blood coagulation pathway. FIX circulates as a zymogen, and is proteolytically activated to FIXa by activated FXIa or tissue factor-bound FVIIa. After being activated, FIXa forms a complex with Ca2+ ions, membrane phospholipids and coagulation factor VIIIa to activate coagulation factor X. Mutations within F9 gene that lead to quantitative and/or qualitative deficiencies in the circulating FIX protein are associated with hemophilia B (HB), a rare X-linked, recessively transmitted bleeding disorder (White GC et al. 2001; Rallapalli PM et al. 2013; Goodeve AC 2015). The disease severity in hemophilia is classified according to the plasma procoagulant levels of FIX activity. The severe form is defined as a factor level <1% of normal, the moderate form as a factor level of 1-5%, and the mild form with a factor level >5 and <40%. Patients with severe hemophilia frequently develop hemorrhages into joints, muscles or soft tissues without any apparent cause. They can also suffer from life-threatening bleeding episodes such as intracranial hemorrhages. Persons with mild and moderate factor deficiency rarely experience spontaneous hemorrhages, and excessive bleeding mostly occurs only following trauma or in association with invasive procedures.
A wide range of different genetic alterations are spread throughout the F9 gene, including single nucleotide substitutions, small and large deletions (Rallapalli PM et al. 2013). However functional consequences of most F9 mutations are poorly studied. The Reactome event describes altered functions of HB-associated FIX variants such as reduced FIX protein secretion due to defective expression and/or processing, failed proteolysis of factor X to Xa by defective FIX and failed formation of a membrane complex in the presence of Ca2+ ions, phospholipid, and cofactor VIIIa. The annotated HB-associated FIX variants are supported with data from functional studies (Usharani P et al. 1985; Spitzer SG et al. 1990; Ludwig M et a. 1992; Kurachi S et al. 1997; Branchini A et al. 2013).
Evidence (PubMed): 9100030, 2105717, 23617593, 11307831, 23994528, 1346975, 25851415, 8594556, 3965513

Part of: Defects of Coagulation cascade
Sub-pathways:
- Defective F9 activation
- Defective gamma-carboxylation of F9
- Defective F9 variant does not activate FX
- Defective F9 secretion

Participating genes (sub-pathways included) (9): F10, F11, F8, F9, GGCX, GP1BA, GP1BB, GP5, GP9